Complex: Dock8-Was -Wipf1 complex
Organism: Mus musculus
Source: CORUM 5.0

Subunits:
1. Dock8
2. Was
3. Wipf1